MNXR153616: D-fructose transport in via proton symport

Reaction: PMF [side 1] + D-fructose [side 1] = PMF [side 2] + D-fructose [side 2]
Mass and charge balanced. Transport between compartments.
Compounds:
- PMF (MNXM01; mnx:PMF), H, charge 1, SMILES [H+]
- D-fructose (MNXM1363862; chebi:37721), C6H12O6, charge 0, SMILES OC[C@H]1OC(O)(CO)[C@@H](O)[C@@H]1O

The same reaction in each source database:
- ModelSEED rxn09681 (D-fructose transport in via proton symport; FRUt2): H+ [outside] + D-Fructose [outside] = H+ [inside] + D-Fructose [inside]
